CHPF2 (HGNC:29270)
Organism: Homo sapiens
Type: Gene Ontology causal activity model
Gene products: CHPF2

Activities:
1. N-acetylgalactosaminyl-proteoglycan 3-beta-glucuronosyltransferase activity, enabled by CHPF2 [direct assay: PMID 18316376]
   occurs in: Golgi apparatus [PMID 18316376]
   part of: chondroitin sulfate proteoglycan biosynthetic process [PMID 18316376]